Carbohydrates
Equus caballus, Comparative Toxicogenomics Database, MeSH D002241

Interactions in context:
- Carbohydrates metabolite inhibits the reaction [Lipopolysaccharides results in increased expression of IL10 mRNA] (PMID 23447881)
- Carbohydrates metabolite inhibits the reaction [Lipopolysaccharides results in increased expression of IL6 mRNA] (PMID 23447881)
- Carbohydrates metabolite inhibits the reaction [Lipopolysaccharides results in increased expression of TNF mRNA] (PMID 23447881)
- Carbohydrates metabolite inhibits the reaction [Lipopolysaccharides results in increased expression of TNF protein] (PMID 23447881)
